OAS1 (2,5-oligoadenylate synthetase 1, 40/46kDa)
Signalling relations curated in SPIKE. Organism: Homo sapiens.

Member of: OAS (family)
Upstream: MYC inhibits (-) OAS1 by transcription regulation. MYC putative target genes [Zeller 2006, PMID 17093053]